Organism: Homo sapiens

Regulation collected from pathway and interaction resources:
MARCHF9 (E3 ubiquitin-protein ligase MARCHF9) inhibits [this gene product] [SIGNOR; PMID 19457934]
Signalling regulators without a cited paper, each activates [this gene product]: CD40LG [Wang]; FZD10 [KEGG]
RFX5 (DNA-binding protein RFX5) induces transcription of [this gene product] [ENCODE-distal, ENCODE-proximal, HOCOMOCO, KEGG, TRRUST, DoRothEA confidence A; PMID 11258423, 18723135]
RFXAP (Regulatory factor X-associated protein) induces transcription of [this gene product] [TRRUST; PMID 11258423, 18723135]
CIITA (MHC class II transactivator) induces transcription of [this gene product] [SIGNOR, TRRUST; PMID 11332992]
CREB1 (Cyclic AMP-responsive element-binding protein 1) induces transcription of [this gene product] [KEGG, RegNetwork, TRED, TRRUST, DoRothEA confidence A; PMID 1324879]
DEK (Protein DEK) regulates transcription of [this gene product] [TRRUST; PMID 12823858]
FOXP3 (Forkhead box protein P3) regulates transcription of [this gene product] [HTRIdb; PMID 20554955]
RFXANK (DNA-binding protein RFXANK) induces transcription of [this gene product] [TRRUST; PMID 11258423]
Binding partners, no direction known: CD74 [HINT, HPRD, Macrophage; PMID 28364043, 38687785, 16242130, 2391366]; HLA-DQA1 [HINT, IntAct, Lit-BM-17, Macrophage, SPIKE; PMID 11376336, 14769912, 15020763, 17629515, 21199956, 23063329, 24136005, 24777060, 25948817, 27568928, 28364043, 29255035, 29997244, 30455354, 30952805, 31748512, 31873306, 31974305, 33961781, 34417258, 34433824, 35065967, 38135691, 38687785, 17145710]; HLA-DQA2 [HPRD, Macrophage; PMID 9036956]; INS [HINT, HPRD, SPIKE; PMID 11376336, 16189514]

Intercellular roles and location: cell surface, cell surface ligand, extracellular, intracellular, ligand, plasma membrane, plasma membrane transmembrane, transmembrane

Target: HLA-DQB1
Identifier: P01920
Protein name: HLA class II histocompatibility antigen, DQ beta 1 chain